Lipoprotein biosynthesis (diacylglyceryl transfer) in Streptococcus pneumoniae serotype 4 (strain ATCC BAA-334 / TIGR4)

Class: Protein modification

Member: Phosphatidylglycerol--prolipoprotein diacylglyceryl transferase, gene lgt (SP_1412), UniProt Q97Q19, EC 2.5.1.145
  L-cysteinyl-[prolipoprotein] + a 1,2-diacyl-sn-glycero-3-phospho-(1'-sn-glycerol) = an S-1,2-diacyl-sn-glyceryl-L-cysteinyl-[prolipoprotein] + sn-glycerol 1-phosphate + H(+) [RHEA:56712]
  Location: Cell membrane; Multi-pass membrane protein
  Function: Catalyzes the transfer of the diacylglyceryl group from phosphatidylglycerol to the sulfhydryl group of the N-terminal cysteine of a prolipoprotein, the first step in the formation of mature lipoproteins.
  Evidence for the pathway: by sequence model
